inosine 5'-monophosphate phosphohydrolase
KEGG reaction R01126

Equation
IMP + H2O <=> Inosine + Orthophosphate

Compounds
H2O (C00001, H2O)
Orthophosphate (C00009, H3PO4)
IMP (C00130, C10H13N4O8P)
Inosine (C00294, C10H12N4O5)

Substrate-product pairs
IMP / Inosine (RC00017)

Pathways
Purine metabolism (map00230)
Metabolic pathways (map01100)
Nucleotide metabolism (map01232)

Modules
Adenine ribonucleotide degradation, AMP => Urate (M00958)

Enzymes
5'-nucleotidase (EC 3.1.3.5)
IMP-specific 5'-nucleotidase (EC 3.1.3.99)
(EC 3.1.3.-)

Orthologs
5'-nucleotidase (K01081): human NT5C1B-RDH14, NT5C3B, NT5C2, NT5DC4, NT5C, NT5E, NT5C3A, NT5M, NT5C1A, NT5C1B
5'-nucleotidase (nagD, K02566): E. coli umpH
5'/3'-nucleotidase (surE, K03787): Arabidopsis AT1G72880, AT4G14930; E. coli umpG
2',3'-cyclic-nucleotide 2'-phosphodiesterase / 3'-nucleotidase / 5'-nucleotidase (yfkN, K08693)
5'-nucleotidase / UDP-sugar diphosphatase (ushA, K11751): E. coli ushA
IMP and pyridine-specific 5'-nucleotidase (ISN1, K18550): budding yeast ISN1
5'-nucleotidase (NT5E, CD73, K19970): human NT5E
GMP/IMP 5'-nucleotidase (yrfG, K20881): E. coli yrfG

Cross-references
RHEA: 27721
